lignoceric acid
Mus musculus, Comparative Toxicogenomics Database, MeSH C010210

Effects on cell and tissue processes:
- [bisphenol AF affects fatty acid biosynthetic process] which results in decreased abundance of lignoceric acid, in Liver (PMID 30145421)
- [Palm Oil affects fatty acid metabolic process] which results in decreased abundance of lignoceric acid, in Liver (PMID 39197524)
- [Palm Oil analog affects fatty acid metabolic process] which results in decreased abundance of lignoceric acid, in Liver (PMID 39197524)
- [[Palm Oil co-treated with 3,4,5,3',4'-pentachlorobiphenyl] affects fatty acid metabolic process] which results in decreased abundance of lignoceric acid, in Liver (PMID 39197524)
